Organism: Homo sapiens
Source: miRTarBase
Content: experimentally tested microRNA to target interactions; genes are those of the organism named

Repressed targets with strong evidence (1):
- PTPRB (protein tyrosine phosphatase receptor type B): Luciferase reporter assay, Western blotting, Immunohistochemistry (IHC), Immunofluorescence, qRT-PCR; PMID 31829261

Weak evidence from CLASH, PMID 23622248 (1):
- PTPRG (protein tyrosine phosphatase receptor type G)

Weak evidence from HITS-CLIP, PMID 19536157 (2):
ADAM22 FBXL20

Weak evidence from HITS-CLIP, PMID 21572407 (1):
CRIPT

Weak evidence from HITS-CLIP, PMID 23313552 (2):
- SPPL3 (signal peptide peptidase like 3)
- CDK6 (cyclin dependent kinase 6)

Weak evidence from HITS-CLIP, PMID 23824327 (1):
APOB

Weak evidence from PAR-CLIP, PMID 20371350 (1):
MAP2K1

Weak evidence from PAR-CLIP, PMID 21572407 (6):
ARF1, ESYT1, PAX9, RPL14, VMA21, ENTPD1

Weak evidence from PAR-CLIP, PMID 22012620 (7):
C21orf91, DCAF16, FIGN, GPR135, STS, SUMO1, XKR7

Weak evidence from PAR-CLIP, PMID 22100165 (1):
BEST3

Weak evidence from PAR-CLIP, PMID 22291592 (1):
- YIPF3 (Yip1 domain family member 3)

Weak evidence from PAR-CLIP, PMID 23446348 (3):
BTRC, NUP155, RMI1

Weak evidence from PAR-CLIP, PMID 23592263 (6):
RNF111, ZNF8, UBR7, CDC25A, CHTF8, GRPEL2

Weak evidence from PAR-CLIP, PMID 26701625 (3):
LIF NFIC EREG

Weak evidence from PAR-CLIP, PMID 27292025 (3):
- DCBLD2 (discoidin, CUB and LCCL domain containing 2)
- FAM193B (family with sequence similarity 193 member B)
- TMED4 (transmembrane p24 trafficking protein 4)

microRNA: hsa-miR-624-5p
